Organism: Pseudomonas aeruginosa (strain ATCC 15692 / DSM 22644 / CIP 104116 / JCM 14847 / LMG 12228 / 1C / PRS 101 / PAO1)

Sub-pathway: 1-deoxy-D-xylulose 5-phosphate from D-glyceraldehyde 3-phosphate and pyruvate
Step 1 of 1: 1-deoxy-D-xylulose-5-phosphate synthase, gene dxs (PA4044), UniProt Q9KGU7, EC 2.2.1.7
  D-glyceraldehyde 3-phosphate + pyruvate + H(+) = 1-deoxy-D-xylulose 5-phosphate + CO2 [RHEA:12605]
  Cofactors: Mg(2+), thiamine diphosphate
  Function: Catalyzes the acyloin condensation reaction between C atoms 2 and 3 of pyruvate and glyceraldehyde 3-phosphate to yield 1-deoxy-D-xylulose-5-phosphate (DXP).
  Evidence for the pathway: by sequence model

Pathway: 1-deoxy-D-xylulose 5-phosphate biosynthesis (metabolic intermediate biosynthesis) in Pseudomonas aeruginosa (strain ATCC 15692 / DSM 22644 / CIP 104116 / JCM 14847 / LMG 12228 / 1C / PRS 101 / PAO1).
